# 3,3',5'-triiodothyronine
Type: small molecule
Organism: Homo sapiens
Identifier: CHEBI:28774

Targets:
- 3,3',5'-triiodothyronine (small molecule) up-regulates Fatty_Acid_Biosynthesis (phenotype) (indirect). PMID 24692351
- 3,3',5'-triiodothyronine (small molecule) up-regulates Gluconeogenesis (phenotype) (indirect). PMID 24692351
- 3,3',5'-triiodothyronine (small molecule) up-regulates Skeletal_muscle_differentiation (phenotype) (indirect). PMID 24692351
- 3,3',5'-triiodothyronine (small molecule) up-regulates Thermogenesis (phenotype) (indirect). PMID 24692351
- 3,3',5'-triiodothyronine (small molecule) up-regulates the activity of THR (protein family) by binding. PMID 29407449
- 3,3',5'-triiodothyronine (small molecule) up-regulates the activity of THRA by binding. PMID 29407449
- 3,3',5'-triiodothyronine (small molecule) up-regulates the activity of THRB by binding. PMID 29407449
- 3,3',5'-triiodothyronine (small molecule) up-regulates the activity of DIO (protein family) by chemical activation. PMID 12746313
- 3,3',5'-triiodothyronine (small molecule) up-regulates the activity of THRA by chemical activation. PMID 2158622
- 3,3',5'-triiodothyronine (small molecule) up-regulates the activity of THRB by chemical activation. PMID 2158622